EC 3.4.22.48: staphopain (BRENDA) (part 1 of 2)
Reaction: broad endopeptidase action on proteins including elastin, but rather limited hydrolysis of small-molecule substrates. Assays are conveniently made with hemoglobin, casein or Z-Phe-Arg-NHMec as substrate
Class: Hydrolases > Acting on peptide bonds (peptidases) > Cysteine endopeptidases
Synonyms: Ecp, extracellular cysteine protease, SCPA, Sscp A, Sscp B, SspB, SspB protein, staphopain, staphopain A, staphopain B, staphopain C, staphylopain

Filipek, R.; Rzychon, M.; Oleksy, A.; Gruca, M.; Dubin, A.; Potempa, J.; Bochtler, M. The staphostatin-staphopain complex: A forward binding inhibitor in complex with its target cysteine protease (2003), J. Biol. Chem., 278, 40959-40966.
Organisms: Staphylococcus aureus
Protein: staphopain B
Reaction and mechanism: broad endopeptidase action on proteins including elastin, but rather limited hydrolysis of small-molecule substrates. Assays are conveniently made with hemoglobin, casein or Z-Phe-Arg-NHMec as substrate (mechanism); broad endopeptidase action on proteins including elastin, but rather limited hydrolysis of small-molecule substrates. Assays are conveniently made with hemoglobin, casein or Z-Phe-Arg-NHMec as substrate (active site structure)
Natural substrates and products: peptide + H2O -> peptide proteolytically cleaved into fragments or single amino acids; protein + H2O -> protein proteolytically cleaved into peptide fragments
Substrates and products: peptide + H2O -> amino acids; protein + H2O -> peptide fragments
Inhibitors (-): staphostatin B (endogenous inhibitor of cysteine proteases, recombinantly expressed in Escherichia coli as wild-type protein and mutant and purified; forms a mixed eight-stranded beta-barrel; structural interactions between inhibitor and enzyme are resolved from crystal structure of the enzyme-inhibitor complex)
Localisation: extracellular (culture supernatant)
Source tissue: culture supernatant
Variants: exchange of active site cysteine residue for an alanine, inactive mutant, fusion to N-terminal His-tag
Crystal structure: inactive mutant staphopain B in complex with inhibitor staphostatin B, 21°C, vapour diffusion method with sitting drops, reservoir solution: 2 M ammonium sulfate, 5% isopropanol, 0.8% v/v 1 M guanidinium hydrochloride, 1-2 weeks, cryoprotection in buffer containing a 9:1 mixture of 2.8 M ammonium sulfate and (2R,3R)-(-)-2,3-butanediol, injected into the drops, X-ray structure determination
Cloning: expression of large amounts of active wild-type enzyme in Escherichia coli is not possible, probably due to toxicity for the host; expression of wild-type enzyme as fusion protein in Escherichia coli, hybrid construct with a N-terminal GST-moiety linked to the proenzyme via a thrombin cleavable linker; overexpression of the inactive mutant in Escherichia coli BL21(DE3) as His-tagged protein
Purification: native from culture supernatant; recombinant inactive mutant form, His-tagged, from Escherichia coli; recombinant proenzyme form as GST-fusion protein from Escherichia coli, affinity chromatography, cleavage by V8 proteases to mature enzyme form
Names used: staphopain B

Potempa, J.; Dubin, A.; Travis, J. Staphylopain (1998), Handbook of Proteolytic Enzymes (Barrett, A. ; Rawlings, N. D. ; Woessner, J. F. eds. ), , 669-671.
Organisms: Staphylococcus aureus, Staphylococcus aureus V8
Protein: enzyme might be inducible by elastin in vivo; V8 [Staphylococcus aureus]; V8 [Staphylococcus aureus V8]
Natural substrates and products: peptide + H2O -> peptide proteolytically cleaved into fragments or single amino acids (broad specificity) [Staphylococcus aureus]; protein + H2O -> protein proteolytically cleaved into peptide fragments (broad specificity) [Staphylococcus aureus]; protein + H2O -> protein proteolytically cleaved into peptide fragments (enzyme may play a role in growth regulation) [Staphylococcus aureus]
Substrates and products: alcohol dehydrogenase + H2O -> alcohol dehydrogenase proteolytically cleaved into peptide fragments [Staphylococcus aureus, Staphylococcus aureus V8]; benzyl-Tyr-OEt + H2O -> ? [Staphylococcus aureus]; casein + H2O -> casein proteolytically cleaved into peptide fragments [Staphylococcus aureus, Staphylococcus aureus V8]; elastin + H2O -> elastin proteolytically cleaved into peptide fragments (insoluble substrate) [Staphylococcus aureus]; hemoglobin + H2O -> hemoglobin proteolytically cleaved into peptide fragments [Staphylococcus aureus, Staphylococcus aureus V8]; N-benzyloxycarbonyl-Phe-Leu-Glu-NH-p-nitroanilide + H2O -> N-benzyloxycarbonyl-Phe-Leu-Glu + p-nitroaniline [Staphylococcus aureus]; peptide + H2O -> amino acids (broad specificity) [Staphylococcus aureus, Staphylococcus aureus V8]; protein + H2O -> peptide fragments (broad specificity) [Staphylococcus aureus, Staphylococcus aureus V8]
Metals and ions: not affected by changes in ionic strength by changing NaCl concentration [Staphylococcus aureus]
Activators (+): reducing thiol compounds (dependent on) [Staphylococcus aureus]
Inhibitors (-): Ag+ [Staphylococcus aureus]; alpha2-Macroglobulin (from human) [Staphylococcus aureus]; E-64 (stochiometrical and irreversible inhibition) [Staphylococcus aureus]; Hg2+ [Staphylococcus aureus]; no inhibition by human kininogens and cystatin C [Staphylococcus aureus]; phosphorylated cystatin alpha (from rat skin) [Staphylococcus aureus]; T-Kininogen (from rat) [Staphylococcus aureus]; Zn2+ [Staphylococcus aureus]
Ki: 0.00052 mM for E-64 (pH 8.0-8.8) [Staphylococcus aureus]
KM: 0.5 mM for N-benzyloxycarbonyl-Phe-Leu-Glu-NH-p-nitroanilide (pH 8.0-8.8) [Staphylococcus aureus]
kcat: 0.16 s-1 for N-benzyloxycarbonyl-Phe-Leu-Glu-NH-p-nitroanilide (pH 8.0-8.8) [Staphylococcus aureus]
Localisation: extracellular (culture supernatant) [Staphylococcus aureus]
Source tissue: culture supernatant [Staphylococcus aureus]
Subunits: monomer (1 * 13000, SDS-PAGE) [Staphylococcus aureus]
Molecular weight: 13000 Da (gel filtration) [Staphylococcus aureus]
pH optimum: pI: 9.4 [Staphylococcus aureus]; 6.5 (substrate insoluble elastin) [Staphylococcus aureus]; 7.5 (substrate benzyl-Tyr-OEt) [Staphylococcus aureus]; 8-8.8 (substrate casein or hemoglobin) [Staphylococcus aureus]
Purification: native from culture supernatant [Staphylococcus aureus]

Dubin, G.; Chmiel, D.; Mak, P.; Rakwalska, M.; Rzychon, M.; Dubin, A. Molecular cloning and biochemical characterisation of proteases from Staphylococcus epidermidis (2001), Biol. Chem., 382, 1575-1582.
Organisms: Staphylococcus epidermidis
Substrates and products: alpha-1-antitrypsin + H2O -> alpha-1-antitrypsin proteolytically cleaved into peptide fragments (limited proteolysis); HMW-kininogen + H2O -> HMW-kininogen proteolytically cleaved into peptide fragments (limited proteolysis); protein + H2O -> peptide fragments
Inhibitors (-): alpha2-Macroglobulin (from human); E-64 (strong); Hg2+ (strong); iodoacetamide; no inhibition by O-phenanthroline, diisofluorophosphate, phenylmethanesulfonyl fluoride, human kininogens and cystatins A,C, and D; Ni2+; p-hydroxymercuribenzoate
Specific activity: purified enzyme, spectrophotometrical assay
Localisation: extracellular
Subunits: x * 19832, DNA sequence determination
Molecular weight: 19832 Da (x * 19832, DNA sequence determination)
Temperature optimum: 37 °C (assay at)
Cloning: DNA and partial amino acid sequence determination and analysis
Purification: from culture supernatant, apparant homogenity
Names used: Ecp; extracellular cysteine protease

Rzychon, M.; Sabat, A.; Kosowska, K.; Potempa, J.; Dubin, A. Staphostatins: an expanding new group of proteinase inhibitors with a unique specificity for the regulation of staphopains, Staphylococcus spp. cysteine proteinases (2003), Mol. Microbiol., 49, 1051-1066.
Organisms: Staphylococcus aureus
Protein: staphopain A; staphopain B
Inhibitors (-): staphostatin A (absolute specific for staphopain A; encoded by the gene scpB); staphostatin B (absolute specific for staphopain B; encoded by the gene scpC); staphostatins (co-expression of staphopain and inhibitor staphostatin from the same operon, regulatory effect; endogenous proteins that specifically inhibit staphopain; formation of tight and stable non-covalent complexes)

Hofmann, B.; Hecht, H.J.; Kiess, M.; Schomburg, D. Crystal structure of a thiol proteinase from Staphylococcus aureus V8 in the E-64 inhibitor complex (1993), Acta Crystallogr. Sect. A, 49, 102.
Organisms: Staphylococcus aureus, Staphylococcus aureus V8
Protein: V8; staphopain A [Staphylococcus aureus]; V8 [Staphylococcus aureus V8]
Natural substrates and products: peptide + H2O -> peptide proteolytically cleaved into fragments or single amino acids [Staphylococcus aureus, Staphylococcus aureus V8]; protein + H2O -> protein proteolytically cleaved into peptide fragments [Staphylococcus aureus, Staphylococcus aureus V8]
Substrates and products: peptide + H2O -> amino acids [Staphylococcus aureus, Staphylococcus aureus V8]; protein + H2O -> peptide fragments [Staphylococcus aureus, Staphylococcus aureus V8]
Crystal structure: staphopain A [Staphylococcus aureus]

Dubin, G. Defense against own arms: staphylococcal cysteine proteases and their inhibitors (2003), Acta Biochim. Pol., 50, 715-724.
Organisms: Staphylococcus aureus, Staphylococcus epidermidis, Staphylococcus warneri
Reaction and mechanism: broad endopeptidase action on proteins including elastin, but rather limited hydrolysis of small-molecule substrates. Assays are conveniently made with hemoglobin, casein or Z-Phe-Arg-NHMec as substrate (active site structure and topology of ScpA) [Staphylococcus aureus]
Natural substrates and products: kininogen + H2O -> kinin + ? (activation of human protein by SspA, kinin generation is responsible for infection associated pain and endema) [Staphylococcus aureus]
Substrates and products: alpha1-proteinase inhibitor + H2O -> ? (human protein, inactivation by SspA) [Staphylococcus aureus]; Gelatin + H2O -> ? (staphopain B) [Staphylococcus aureus]; kininogen + H2O -> kinin + ? (human protein, activation by SspA) [Staphylococcus aureus]; staphopains A and B are cysteine proteases, staphopain shows no activity with casein [Staphylococcus aureus]
Inhibitors (-): E64 (ScpA-inhibitor binding structure) [Staphylococcus aureus]; staphostin homologue genes are probably encoding enzyme inhibitors [Staphylococcus epidermidis, Staphylococcus warneri]; staphostatin A (i.e. ScpB, intracellular, endogenous specific inhibitor of ScpA forming noncovalent complexes, structure determination, slight cleaving of the inhibitor by the enzyme) [Staphylococcus aureus]; staphostatin B (i.e. SspC, intracellular, endogenous specific inhibitor of SspB forming noncovalent complexes, structure determination, slight cleaving of the inhibitor by the enzyme) [Staphylococcus aureus]
Localisation: extracellular (the enzyme is secreted as zymogen) [Staphylococcus aureus]
Post-translational modification: proteolytic modification (the enzyme staphopain B is synthesized as preproenzyme, the prefragment is cleaved resulting in the proenzyme, after secretion the proenzyme is proteolytically activated to the mature enzyme) [Staphylococcus aureus]
Variants: inactivation of gene sspA by transposon insertion exertes a polar effect on genes sspB and sspC expression, the inactivation of all three genes results in attenuation of virulence [Staphylococcus aureus]
Crystal structure: crystal structure determination of staphopain A in complex with inhibitor E64, folding pattern [Staphylococcus aureus]
Cloning: ssp and scp operons, genomic organization of ssp and scp genes, overview [Staphylococcus epidermidis, Staphylococcus warneri]; ssp and scp operons, genomic organization of ssp and scp genes, overview, overexpression of scp operon genes in Escherichia coli [Staphylococcus aureus]
Names used: SCPA [Staphylococcus aureus]; SspB [Staphylococcus aureus]; staphopain A [Staphylococcus aureus]; staphopain B [Staphylococcus aureus]

Wladyka, B.; Puzia, K.; Dubin, A. Efficient co-expression of a recombinant staphopain A and its inhibitor staphostatin A in Escherichia coli (2005), Biochem. J., 385, 181-187.
Organisms: Staphylococcus aureus
Variants: construction of an inactive mutant, active site mutation of staphopain A results in abrogation of production of both co-expressed proteins
pH optimum: 7 (assay at)
Temperature optimum: 37 °C (assay at)
Cloning: co-expression of His-tagged staphopain A and its inhibitor staphostatin A in Escherichia coli strain BL21(DE3) in inclusion bodies, recombinant enzyme is toxic for Escherichia coli cells, therefore a co-expression with the enzyme inhibitor is required for recombinant enzyme production, method optimization
Purification: recombinant co-expressed His-tagged staphopain A and inhibitor staphostatin A from Escherichia coli strain BL21(DE3) inclusion bodies by refolding and nickel affinity chromatography, method optimization
Renaturation: recombinant co-expressed His-tagged staphopain A and inhibitor staphostatin A from Escherichia coli strain BL21(DE3) inclusion bodies by treatment with 6 M guanidinium hydrochloride, and dilution in buffer, at pH 6.0, with 40% glycerol content or with arginine and Tween 20 supplementation, method optimization
Names used: staphopain A

Filipek, R.; Szczepanowski, R.; Sabat, A.; Potempa, J.; Bochtler, M. Prostaphopain B structure: a comparison of proregion-mediated and staphostatin-mediated protease inhibition (2004), Biochemistry, 43, 14306-14315.
Organisms: Staphylococcus aureus, Staphylococcus aureus V8
Reaction and mechanism: broad endopeptidase action on proteins including elastin, but rather limited hydrolysis of small-molecule substrates. Assays are conveniently made with hemoglobin, casein or Z-Phe-Arg-NHMec as substrate (active site and substrate binding subsite structures) [Staphylococcus aureus]
Substrates and products: Bz-Pro-Phe-Arg-4-nitroanilide + H2O -> Bz-Pro-Phe-Arg + 4-nitroaniline (chromogenic substrate) [Staphylococcus aureus, Staphylococcus aureus V8]
Inhibitors (-): the proregion of the zymogen is inhibitory for the mature enzyme [Staphylococcus aureus]; staphostatin [Staphylococcus aureus]
Post-translational modification: staphopain is synthesized as proenzyme, which is processed to the mature form by cleavage of the N-terminally propeptide, interactions between the propeptide and the mature enzyme, modeling, overview [Staphylococcus aureus]
Subunits: analysis of structure and fold of the proenzyme, including the propeptide, interactions between the propeptide and the mature enzyme, modeling, overview [Staphylococcus aureus]
Crystal structure: purified recombinant mature staphopain B, sitting drop vapour diffusion method at 4°C or 21°C, equal volume of protein solution containing 15 mg/ml protein in 5mM Tris, pH 7.5, and reservoir solution containing 50 mM Bis-Tris, pH 6.5, 20% w/v PEG 4000, or 100 mM HEPES, pH 7.5, 21% w/v PEG 4000, and 10% v/v 2-propanol, are mixed, a few weeks, X-ray diffraction structure determination and analysis at 2.5-2.8 A resolution [Staphylococcus aureus]
Cloning: prostaphopain B, expression as GST-fusion protein in Escherichia coli strain BL21(DE3) [Staphylococcus aureus]
Purification: recombinant GST-fusion prostaphopain B from Escherichia coli strain BL21(DE3) by glutathione affinity chromatography, gel filtration, and cleavage of the GST-tag followed by ultrafiltration [Staphylococcus aureus]
Names used: staphopain B [Staphylococcus aureus]

Dubin, G.; Wladyka, B.; Stec-Niemczyk, J.; Chmiel, D.; Zdzalik, M.; Dubin, A.; Potempa, J. The staphostatin family of cysteine protease inhibitors in the genus Staphylococcus as an example of parallel evolution of protease and inhibitor specificity (2007), Biol. Chem., 388, 227-235.
Organisms: Staphylococcus aureus, Staphylococcus aureus CH-91, Staphylococcus epidermidis, Staphylococcus warneri
Protein: active-site mutant C21A, derived from strain SW035 [Staphylococcus warneri]
Substrates and products: inhibitory interactions among staphopains and staphostatins determined and used for interaction analysis [Staphylococcus warneri]; inhibitory interactions among staphopains and staphostatins determined, staphopain A of Staphylococcus epidermidis purified and used for interaction analysis [Staphylococcus epidermidis]; N-Suc-Gly-Phe-Gly-p-nitroanilide + H2O -> N-Suc-Gly-Phe-Gly + p-nitroaniline (characterization of a staphopain (StpA2aur CH-91) and its inhibitor (StpinA2aur CH-91) from a novel staphylococcal thiol protease operon (stpAB2CH-91), substrate used for inhibition studies) [Staphylococcus aureus, Staphylococcus aureus CH-91]
Inhibitors (-): inhibitory interactions among staphopains and staphostatins analyzed, inhibitor derived from one species of Staphylococcus can inhibit the staphopain from another species, in vivo assessment of inhibitory activities, inhibitory activities and stoichiometry presented [Staphylococcus aureus]; in vivo assessment of inhibitory activities determined, inhibitor derived from one species of Staphylococcus can inhibit the staphopain from another species, inhibition only observed if both proteins belong to the same subgroup of either staphopain A/staphostatin A or staphopain B/staphostatin B orthologs [Staphylococcus epidermidis]; staphostatin B (characterization of an endogenous staphostatin from Staphylococcus warneri and its target protease, in vivo assessment of inhibitory activities tested, inhibitor derived from one species of Staphylococcus can inhibit the staphopain from another species, inhibition only observed if both proteins belong to the same subgroup of either staphopain A/staphostatin A or staphopain B/staphostatin B orthologs) [Staphylococcus warneri]
Ki: inhibitory interactions among staphopains and staphostatins determined [Staphylococcus aureus]; inhibitory interactions among staphopains and staphostatins indicated, kinetics shown [Staphylococcus epidermidis]
KM: 3.3 mM for N-Suc-Gly-Phe-Gly-p-nitroanilide (used as substrate for staphopain inhibition studies) [Staphylococcus aureus]
kcat: 0.2 s-1 for N-Suc-Gly-Phe-Gly-p-nitroanilide (used for inhibition studies of staphopain identified from a novel staphylococcal thiol protease operon stpAB2CH-91) [Staphylococcus aureus]
Specific activity: ability of staphostatins to form a complex with the active site mutant C21A of Staphylococcus warneri staphopain determined by size exclusion chromatography [Staphylococcus warneri]; cloning and characterization of staphopain A2 and its inhibitor from a novel staphylococcal thiol protease operon (stpAB2CH-91), staphopain/staphostatin interaction and evolution of encoding operons analyzed, evidence of ancestral allelic duplication and parallel evolution of the protease/inhibitor pairs suggested [Staphylococcus aureus]; staphopain A of Staphylococcus epidermidis used for assessment of staphopain-staphostatin interactions, kinetics shown [Staphylococcus epidermidis]
Localisation: extracellular (secreted, culture supernatant) [Staphylococcus aureus, Staphylococcus epidermidis, Staphylococcus warneri]
Source tissue: culture medium (purified from) [Staphylococcus aureus, Staphylococcus epidermidis, Staphylococcus warneri]
Variants: C21A (purification of native staphopain B unsuccessful since strain SW035 produces only minimally detectable protease activity, active-site mutation generated by site-directed mutagenesis, catalytically inactive mutant StpBwar C21A used for interaction studies) [Staphylococcus warneri]
Cloning: cysteine protease staphopain B of Staphylococcus warneri transformed into Escherichia coli strain BL21(DE3)pLysS, expression failed, mutant C21A used for recombinant protein production, expression in Escherichia coli strain BL21(DE3) [Staphylococcus warneri]; expressed in Escherichia coli [Staphylococcus aureus, Staphylococcus epidermidis]
Purification: cysteine protease StpA2aur CH-91 purified by gel filtration [Staphylococcus aureus]; purified by gel filtration [Staphylococcus epidermidis]; recombinant protein, purified by gel filtration [Staphylococcus warneri]
Names used: staphopain A [Staphylococcus epidermidis]; staphopain B [Staphylococcus warneri]

Vincents, B.; Onnerfjord, P.; Gruca, M.; Potempa, J.; Abrahamson, M. Down-regulation of human extracellular cysteine protease inhibitors by the secreted staphylococcal cysteine proteases, staphopain A and B (2007), Biol. Chem., 388, 437-446.
Organisms: Staphylococcus aureus, Staphylococcus aureus V8
Protein: sspB (P0C1S6), sspP (P81297) (sspB (P0C1S6): staphopain B; V8 strain; sspP (P81297): staphopain A; V8 strain) [Staphylococcus aureus, Staphylococcus aureus V8]
Natural substrates and products: cystatin C + H2O -> ? (specificity of staphopains when interacting with cystatins as natural protein substrates presented) [Staphylococcus aureus, Staphylococcus aureus V8]; cystatin D + H2O -> ? (specificity of staphopains when interacting with cystatins as natural protein substrates presented) [Staphylococcus aureus, Staphylococcus aureus V8]
Substrates and products: cystatin C + H2O -> ? (Gly11 bond hydrolyzed by staphopain A, N-terminal truncation shown to impair function as protease inhibitor) [Staphylococcus aureus, Staphylococcus aureus V8]; cystatin D + H2O -> ? (Ala10 bond hydrolyzed by staphopain A, truncation shown to impair inhibition of additional targets) [Staphylococcus aureus, Staphylococcus aureus V8]
Inhibitors (-): no inhibition of the cysteine proteases staphopain A by cystatin A, C, D and cystatin E/M, inhibitors shown to be hydrolyzed by staphopain A, inhibitory activity of native and staphopain-generated modified forms of cystatins presented; no inhibition of the cysteine proteases staphopain B by cystatin A, C, D and cystatin E/M, inhibitory activity of native and staphopain-generated modified forms of cystatins presented [Staphylococcus aureus]
Ki: consequences of N-terminal truncation of cystatin C for normal inhibitor function summarized [Staphylococcus aureus]
KM: 0.032 mM for cystatin D (Ala10 bond hydrolyzed by staphopain A, truncation of cystatin D shown to cause alleviated inhibition of endogenous target enzymes investigated, disturbance of the host protease-inhibitor balance) [Staphylococcus aureus]; 0.033 mM for cystatin C (Gly11 bond hydrolyzed by staphopain A, N-terminal truncation shown to impair inhibition of additional targets, disturbance of the host protease-inhibitor balance) [Staphylococcus aureus]
Specific activity: cystatin C assay to analyze the disturbance of the host protease-inhibitor balance by bacterial staphopains described, enzyme kinetic parameters shown [Staphylococcus aureus]; MALDI-TOF based time-course experiments of cleavage of cystatin C and D by staphopain A indicated, cystatin C assay to analyze the disturbance of the host protease-inhibitor balance by staphopain A described, enzyme kinetic parameters shown [Staphylococcus aureus]
Localisation: extracellular (secreted, culture supernatant) [Staphylococcus aureus]
Source tissue: culture medium (purified from) [Staphylococcus aureus]
Cloning: expressed in Escherichia coli [Staphylococcus aureus]
Application: pharmacology (studies on development of therapeutic agents directed toward proteolytic virulence factors) [Staphylococcus aureus]
Names used: staphopain A [Staphylococcus aureus]; staphopain B [Staphylococcus aureus]

Kulig, P.; Zabel, B.A.; Dubin, G.; Allen, S.J.; Ohyama, T.; Potempa, J.; Handel, T.M.; Butcher, E.C.; Cichy, J. Staphylococcus aureus-derived staphopain B, a potent cysteine protease activator of plasma chemerin (2007), J. Immunol., 178, 3713-3720.
Organisms: Staphylococcus aureus, Staphylococcus aureus NCTC 8325
Protein: sspB (Q2FZL3) (strain 8325-4 including isogenic knockout mutants in the 8325-4 genetic background) [Staphylococcus aureus, Staphylococcus aureus NCTC 8325]
Natural substrates and products: additional information; comment, then products: staphopain B shown as a potent trigger of chemerin, the tazarotene-induced gene 2 protein TIG2, normally acting as a ligand for the G-protein coupled receptor CMKLR1, activation shown by proteolytic cleavage of the C-terminus (not stated) [Staphylococcus aureus, Staphylococcus aureus NCTC 8325]
Substrates and products: staphopain B shown as a potent trigger of chemerin, the tazarotene-induced gene 2 protein TIG2, normally acting as a ligand for the G-protein coupled receptor CMKLR1, activation shown by proteolytic cleavage of the C-terminus; products: (not stated) [Staphylococcus aureus, Staphylococcus aureus NCTC 8325]
Localisation: extracellular isolated from culture medium [Staphylococcus aureus]
Source tissue: culture medium [Staphylococcus aureus]
Cloning: expressed in Escherichia coli [Staphylococcus aureus]
Purification: recombinant and native protein, gel filtration [Staphylococcus aureus]
Application: medicine studies on ability of staphopain B of Staphylococcus aureus to elicit and maintain a chronic inflammatory state, staphopain B suggested to mediate recruitment of specialized host cells, including immunoregulatory plasmacytoid dendritic cells and/or macrophages Staphylococcus aureus [Staphylococcus aureus]
Names used: SspB protein [Staphylococcus aureus]; staphopain B [Staphylococcus aureus]
Specific activity (µmol/min/mg): proteolytic cleavage of the C-terminus of chemerin, the tazarotene-induced gene 2 protein TIG2, by staphopain B determined by SDS-PAGE, HPLC-analysis and MALDI-TOF, cell-activating potential of chemerin cleavage products determined, clinical isolates of Staphylococcus aureus shown to activate chemerin, activation determined in the presence of plasma inhibitors, no activation of chemerin by staphopain B mutants observed Staphylococcus aureus [Staphylococcus aureus]

Smagur, J.; Guzik, K.; Bzowska, M.; Kuzak, M.; Zarebski, M.; Kantyka, T.; Walski, M.; Gajkowska, B.; Potempa, J. Staphylococcal cysteine protease staphopain B (SspB) induces rapid engulfment of human neutrophils and monocytes by macrophages (2009), Biol. Chem., 390, 361-371.
Organisms: Staphylococcus aureus
Inhibitors (-): immunglobulin G and immunglobulin G's Fc fragment reduce the effect of SspB
Specific activity: peripheral blood neutrophils and monocytes exposed to SspB are extensively phagocytosed by resting human monocyte-derived macrophages in a time- and concentration-dependent manner. SspB-treated neutrophils engulfed in phagosomesstill preserve mitochondrial potential. SspB blocks phagocytosis of opsonised Staphylococcus aureus by neutrophils and monocytes. SspB blocks the chemotactic activity of neutrophils. SspB decreases surface expression of the major repulsion signal CD31 on neutrophils both in the absence and presence of human serum.
Names used: SspB; staphopain B

Jones, R.C.; Deck, J.; Edmondson, R.D.; Hart, M.E. Relative quantitative comparisons of the extracellular protein profiles of Staphylococcus aureus UAMS-1 and its sarA, agr, and sarA agr regulatory mutants using one-dimensional polyacrylamide gel electrophoresis and nanocapillary liquid chromatography cou (2008), J. Bacteriol., 190, 5265-5278.
Organisms: Staphylococcus aureus
Protein: stain UAMS-1 and and its isogenic sarA, agr and sarA agr regulatory mutants
Localisation: extracellular
Cloning: Staphylococcus aureus UAMS-1 and its isogenic sarA, agr, and sarA agr regulatory mutant. ScpA is higher in abundance in the sarA and sarA agr mutants than in strain UAMS-1. Analysis of time-dependent ScpA amount during strain cultivation.
Names used: SCPA; staphopain

Smagur, J.; Guzik, K.; Magiera, L.; Bzowska, M.; Gruca, M.; Thogersen, I.B.; Enghild, J.J.; Potempa, J. A new pathway of staphylococcal pathogenesis: apoptosis-like death induced by Staphopain B in human neutrophils and monocytes (2009), J. Innate Immun., 1, 98-108.
Organisms: Staphylococcus aureus, Staphylococcus aureus BC10
Natural substrates and products: integrin CD11b + H2O -> ? (on phagocytes) [Staphylococcus aureus, Staphylococcus aureus BC10]
Inhibitors (-): L-trans-epoxysuccinyl-leucylamide-(4-guanido)-butane (E-64, irreversible inhibitor) [Staphylococcus aureus]
Names used: staphopain B [Staphylococcus aureus]

Nickerson, N.; Ip, J.; Passos, D.T.; McGavin, M.J. Comparison of Staphopain A (ScpA) and B (SspB) precursor activation mechanisms reveals unique secretion kinetics of proSspB (Staphopain B), and a different interaction with its cognate Staphostatin, SspC (2010), Mol. Microbiol., 75, 161-177.
Organisms: Staphylococcus aureus
Protein: sspP (Q2G2R8)
Substrates and products: Z-Phe-Leu-Glu-p-nitroanilide + H2O -> Z-Phe-Leu-Glu + p-nitroaniline
Cloning: expressed in Escherichia coli; overexpressed in Staphylococcus aureus, His-tagged version expressed in Escherichia coli
Purification: ion-exchange chromatography, gelfiltration, immobilized metal ion affinity chromatography for His-tagged protein
Names used: SCPA; SspB; staphopain A; staphopain B

Kalinska, M.; Kantyka, T.; Greenbaum, D.C.; Larsen, K.S.; Wladyka, B.; Jabaiah, A.; Bogyo, M.; Daugherty, P.S.; Wysocka, M.; Jaros, M.; Lesner, A.; Rolka, K.; Schaschke, N.; Stennicke, H.; Dubin, A.; Potempa, J.; Dubin, G. Substrate specificity of Staphylococcus aureus cysteine proteases - Staphopains A, B and C (2012), Biochimie, 94, 318-327.
Organisms: Staphylococcus aureus
Substrates and products: 2-aminobenzoyl-Ile-Ala-Ala-Gly-5-amino-2-nitrobenzoylamide + H2O -> ?; 2-aminobenzoyl-Ile-Ala-Lys-Asp-5-amino-2-nitrobenzoylamide + H2O -> ?; 2-aminobenzoyl-Phe-Gly-Ala-Lys-5-amino-2-nitrobenzoylamide + H2O -> ?
KM: 0.0056 mM for 2-aminobenzoyl-Phe-Gly-Ala-Lys-5-amino-2-nitrobenzoylamide (pH 7.6, 37°C, staphopain A); 0.0076 mM for 2-aminobenzoyl-Ile-Ala-Ala-Gly-5-amino-2-nitrobenzoylamide (pH 7.6, 37°C, staphopain A); 0.014 mM for 2-aminobenzoyl-Ile-Ala-Lys-Asp-5-amino-2-nitrobenzoylamide (pH 7.6, 37°C, staphopain C); 0.154 mM for 2-aminobenzoyl-Phe-Gly-Ala-Lys-5-amino-2-nitrobenzoylamide (pH 7.6, 37°C, staphopain A); 0.1639 mM for 2-aminobenzoyl-Ile-Ala-Ala-Gly-5-amino-2-nitrobenzoylamide (pH 7.6, 37°C, staphopain A); 0.271 mM for 2-aminobenzoyl-Ile-Ala-Ala-Gly-5-amino-2-nitrobenzoylamide (pH 7.6, 37°C, staphopain C); 0.385 mM for 2-aminobenzoyl-Phe-Gly-Ala-Lys-5-amino-2-nitrobenzoylamide (pH 7.6, 37°C, staphopain C); 0.5871 mM for 2-aminobenzoyl-Ile-Ala-Lys-Asp-5-amino-2-nitrobenzoylamide (pH 7.6, 37°C, staphopain A); 0.612 mM for 2-aminobenzoyl-Ile-Ala-Lys-Asp-5-amino-2-nitrobenzoylamide (pH 7.6, 37°C, staphopain A)
kcat: 0.002 s-1 for 2-aminobenzoyl-Ile-Ala-Ala-Gly-5-amino-2-nitrobenzoylamide (pH 7.6, 37°C, staphopain C); 0.0112 s-1 for 2-aminobenzoyl-Phe-Gly-Ala-Lys-5-amino-2-nitrobenzoylamide (pH 7.6, 37°C, staphopain A); 0.012 s-1 for 2-aminobenzoyl-Ile-Ala-Lys-Asp-5-amino-2-nitrobenzoylamide (pH 7.6, 37°C, staphopain A); 0.023 s-1 for 2-aminobenzoyl-Phe-Gly-Ala-Lys-5-amino-2-nitrobenzoylamide (pH 7.6, 37°C, staphopain C); 0.032 s-1 for 2-aminobenzoyl-Ile-Ala-Lys-Asp-5-amino-2-nitrobenzoylamide (pH 7.6, 37°C, staphopain A); 0.056 s-1 for 2-aminobenzoyl-Ile-Ala-Ala-Gly-5-amino-2-nitrobenzoylamide (pH 7.6, 37°C, staphopain A); 0.089 s-1 for 2-aminobenzoyl-Ile-Ala-Lys-Asp-5-amino-2-nitrobenzoylamide (pH 7.6, 37°C, staphopain C); 0.716 s-1 for 2-aminobenzoyl-Phe-Gly-Ala-Lys-5-amino-2-nitrobenzoylamide (pH 7.6, 37°C, staphopain A); 0.886 s-1 for 2-aminobenzoyl-Ile-Ala-Ala-Gly-5-amino-2-nitrobenzoylamide (pH 7.6, 37°C, staphopain A)
kcat/KM: 0.1 mM-1 s-1 for 2-aminobenzoyl-Ile-Ala-Lys-Asp-5-amino-2-nitrobenzoylamide (pH 7.6, 37°C, value below 0.1, staphopain A); 0.1 mM-1 s-1 for 2-aminobenzoyl-Phe-Gly-Ala-Lys-5-amino-2-nitrobenzoylamide (pH 7.6, 37°C, value below 0.1, staphopain C); 0.1 mM-1 s-1 for 2-aminobenzoyl-Ile-Ala-Ala-Gly-5-amino-2-nitrobenzoylamide (pH 7.6, 37°C, value below 0.1, staphopain C); 0.7 mM-1 s-1 for 2-aminobenzoyl-Phe-Gly-Ala-Lys-5-amino-2-nitrobenzoylamide (pH 7.6, 37°C, staphopain A); 3.4 mM-1 s-1 for 2-aminobenzoyl-Ile-Ala-Ala-Gly-5-amino-2-nitrobenzoylamide (pH 7.6, 37°C, staphopain A); 62.4 mM-1 s-1 for 2-aminobenzoyl-Ile-Ala-Lys-Asp-5-amino-2-nitrobenzoylamide (pH 7.6, 37°C, staphopain C); 118 mM-1 s-1 for 2-aminobenzoyl-Ile-Ala-Ala-Gly-5-amino-2-nitrobenzoylamide (pH 7.6, 37°C, staphopain A); 127.8 mM-1 s-1 for 2-aminobenzoyl-Phe-Gly-Ala-Lys-5-amino-2-nitrobenzoylamide (pH 7.6, 37°C, staphopain A)
pH optimum: 7.6 (assay at)
Temperature optimum: 37 °C (assay at)
Names used: staphopain A; staphopain B; staphopain C